Pathway figure: Sweroside in osteoporosis treatment
Paper: Sweroside: unveiling broad therapeutic potential—from mechanistic insights to clinical potential. Liu Peng, et al. Front Pharmacol. 2025;16(NA). PMC12339515, F4
Possible Homo sapiens genes, matched automatically to the figure's text: MTOR, RUNX2, ALPL, SPP1, BSPH1, BMP2

Caption: Sweroside in osteoporosis treatment. The compound activates the BMP2 signaling pathway and mTORC1 to inhibit osteoclast activity, promote osteoblast differentiation and maturation, enhance bone formation, and reduce bone resorption, ultimately aiding in the treatment of osteoporosis
